N(7)-methylguanine-tRNA biosynthesis in Staphylococcus aureus (strain NCTC 8325 / PS 47)

Class: tRNA modification

Member: tRNA (guanine-N(7)-)-methyltransferase, gene trmB (SAOUHSC_01865), UniProt Q2FXI2, EC 2.1.1.33
  guanosine(46) in tRNA + S-adenosyl-L-methionine = N(7)-methylguanosine(46) in tRNA + S-adenosyl-L-homocysteine [RHEA:42708]
  Evidence for the pathway: by sequence model
